Regulator: ZFPM1 (zinc finger protein, FOG family member 1)
Species: Homo sapiens
Database: CollecTRI2
Regulator class: DNA-binding transcription factor
Content: signed links from curated resources and from text mining of abstracts (ExTRI2); counts in brackets are statements of an increase or a decrease

Activated targets (11):
- KRT90P (keratin 90, pseudogene): ExTRI2; PMID 28216155
- GYPA (glycophorin A (MNS blood group)): ExTRI2; PMID 14749362
- KNG1 (kininogen 1): ExTRI2; PMID 22648411
- FRK (fyn related Src family tyrosine kinase): ExTRI2; PMID 28077797
- MYC (MYC proto-oncogene, bHLH transcription factor): ExTRI2; PMID 17207461
- TBX21 (T-box transcription factor 21): ExTRI2; PMID 11971000
- ADRA2B (adrenoceptor alpha 2B): ExTRI2 (6 up, 0 down); PMID 12356738, 10926935
- SLC4A1 (solute carrier family 4 member 1 (Diego blood group)): ExTRI2 (2 up, 0 down); PMID 28216155
- NFE2 (nuclear factor, erythroid 2): GEREDB; PMID 10438528
- FLI1 (Fli-1 proto-oncogene, ETS transcription factor): ExTRI2; PMID 20586925
- CXCL9 (C-X-C motif chemokine ligand 9): ExTRI2 (2 up, 0 down); PMID 17975089

Repressed targets (17):
- FCER1G (Fc epsilon receptor Ig): ExTRI2, NTNU Curated (0 up, 2 down); PMID 16522818
- GATA1 (GATA binding protein 1): ExTRI2 (1 up, 2 down); PMID 14695898, 12356738, 17207461, 15037632
- GATA2 (GATA binding protein 2): ExTRI2, SIGNOR, NTNU Curated (0 up, 6 down); PMID 21853041, 14695898, 28216155
- GATA3 (GATA binding protein 3): ExTRI2 (0 up, 2 down); PMID 15261525, 11714753, 11971000
- GLI1 (GLI family zinc finger 1): ExTRI2 (0 up, 2 down); PMID 25294942
- HAMP (hepcidin antimicrobial peptide): ExTRI2 (0 up, 2 down); PMID 24179092, 21971825
- HBG1 (hemoglobin subunit gamma 1): ExTRI2, NTNU Curated (0 up, 4 down); PMID 18347053, 20439494, 23444401
- HBG2 (hemoglobin subunit gamma 2): ExTRI2 (0 up, 2 down); PMID 20439494
- HES1 (hes family bHLH transcription factor 1): ExTRI2; PMID 22778136
- IFNG (interferon gamma): ExTRI2, GEREDB; PMID 11971000, 21646796
- IL4 (interleukin 4): ExTRI2 (0 up, 4 down); PMID 21646796
- IL5 (interleukin 5): ExTRI2, GEREDB, NTNU Curated (0 up, 3 down); PMID 11714753, 11971000
- MBP (myelin basic protein): ExTRI2, NTNU Curated (0 up, 2 down); PMID 10438731
- MYB (MYB proto-oncogene, transcription factor): ExTRI2 (1 up, 1 down); PMID 12673198, 17207461
- QRSL1 (glutaminyl-tRNA amidotransferase subunit QRSL1): ExTRI2; PMID 12239108
- SPI1 (Spi-1 proto-oncogene): ExTRI2 (0 up, 4 down); PMID 28216155
- TAC1 (tachykinin precursor 1): ExTRI2, TFactS; PMID 17043224

Targets with no sign in the literature, given a positive sign by the database's default rules (4):
- DLD (dihydrolipoamide dehydrogenase): NTNU Curated; PMID 9683671
- KLF1 (KLF transcription factor 1): ExTRI2; PMID 14695898
- RB1 (RB transcriptional corepressor 1): ExTRI2; PMID 29262331
- SPTB (spectrin beta, erythrocytic): ExTRI2; PMID 14695898
